Organism: Mycobacterium leprae (strain Br4923)

Member: Proteasome-associated ATPase, gene mpa (MLBr01316), UniProt B8ZRF0
  Function: ATPase which is responsible for recognizing, binding, unfolding and translocation of pupylated proteins into the bacterial 20S proteasome core particle. May be essential for opening the gate of the 20S proteasome via an interaction with its C-terminus, thereby allowing substrate entry and access to the site of proteolysis. Thus, the C-termini of the proteasomal ATPase may function like a 'key in a lock' to induce gate opening and therefore regulate proteolysis.
  Evidence for the pathway: by sequence model
Member: Pup--protein ligase, gene pafA (MLBr01328), UniProt B8ZRF5, EC 6.3.1.19
  ATP + [prokaryotic ubiquitin-like protein]-L-glutamate + [protein]-L-lysine = ADP + phosphate + N(6)-([prokaryotic ubiquitin-like protein]-gamma-L-glutamyl)-[protein]-L-lysine.
  Function: Catalyzes the covalent attachment of the prokaryotic ubiquitin-like protein modifier Pup to the proteasomal substrate proteins, thereby targeting them for proteasomal degradation. This tagging system is termed pupylation. The ligation reaction involves the side-chain carboxylate of the C-terminal glutamate of Pup and the side-chain amino group of a substrate lysine.
  Evidence for the pathway: by sequence model
Member: Proteasome subunit alpha, gene prcA (MLBr01323), UniProt B8ZRF4
  Regulation: The formation of the proteasomal ATPase ARC-20S proteasome complex, likely via the docking of the C-termini of ARC into the intersubunit pockets in the alpha-rings, may trigger opening of the gate for substrate entry. Interconversion between the open-gate and close-gate conformations leads to a dynamic regulation of the 20S proteasome proteolysis activity.
  Location: Cytoplasm
  Function: Component of the proteasome core, a large protease complex with broad specificity involved in protein degradation.
  Evidence for the pathway: by sequence model
Member: Proteasome subunit beta, gene prcB (MLBr01322), UniProt B8ZRF3, EC 3.4.25.1
  Cleavage of peptide bonds with very broad specificity.
  Regulation: The formation of the proteasomal ATPase ARC-20S proteasome complex, likely via the docking of the C-termini of ARC into the intersubunit pockets in the alpha-rings, may trigger opening of the gate for substrate entry. Interconversion between the open-gate and close-gate conformations leads to a dynamic regulation of the 20S proteasome proteolysis activity.
  Location: Cytoplasm
  Function: Component of the proteasome core, a large protease complex with broad specificity involved in protein degradation.
  Evidence for the pathway: by sequence model
Member: Prokaryotic ubiquitin-like protein Pup, gene pup (MLBr01321), UniProt B8ZRF2
  Function: Protein modifier that is covalently attached to lysine residues of substrate proteins, thereby targeting them for proteasomal degradation. The tagging system is termed pupylation.
  Evidence for the pathway: by sequence model

Pathway: proteasomal Pup-dependent pathway (protein degradation) in Mycobacterium leprae (strain Br4923).
